MRP1 (SGD:S000002755)
Organism: Saccharomyces cerevisiae S288C
Type: Gene Ontology causal activity model

Annotated activities:
- MRP1 acts in mitochondrial translation [PMID 11278769]
- MRP1 has structural constituent of ribosome [PMID 11278769]
Other statements:
- MRP1 (located in mitochondrion) [PMID 24769239]
- MRP1 (part of mitochondrial small ribosomal subunit) [PMID 11278769]